Left side:
- L-cysteine [L-cysteine zwitterion]: CHEBI:35235; formula C3H7NO2S, charge 0; SMILES [NH3+][C@@H](CS)C(=O)[O-]
- ATP [ATP(4−)]: CHEBI:30616; formula C10H12N5O13P3, charge -4; SMILES Nc1ncnc2c1ncn2[C@@H]1O[C@H](COP(=O)([O-])OP(=O)([O-])OP(=O)([O-])[O-])[C@@H](O)[C@H]1O
- H(+) [hydron]: CHEBI:15378; formula H, charge 1; SMILES [H+]
Right side:
- L-cysteinyl-5'-AMP [L-cysteinyl-AMP zwitterion]: CHEBI:144924; formula C13H19N6O8PS, charge 0; SMILES Nc1ncnc2c1ncn2[C@@H]1O[C@H](COP(=O)([O-])OC(=O)[C@@H]([NH3+])CS)[C@@H](O)[C@H]1O
- diphosphate [diphosphate(3−)]: CHEBI:33019; formula HO7P2, charge -3; SMILES O=P([O-])([O-])OP(=O)([O-])O
Reaction SMILES (left to right): [NH3+][C@@H](CS)C(=O)[O-].NC1=NC=NC2=C1N=CN2[C@@H]1O[C@H](COP(=O)([O-])OP(=O)([O-])OP(=O)([O-])[O-])[C@@H](O)[C@H]1O.[H+]>>NC1=NC=NC2=C1N=CN2[C@@H]1O[C@H](COP(=O)([O-])OC(=O)[C@@H]([NH3+])CS)[C@@H](O)[C@H]1O.O=P([O-])([O-])OP(=O)([O-])O
Status: approved, chemically balanced.

Literature: PMID:10555976

These participants make up RHEA:61672: L-cysteine + ATP + H(+) = L-cysteinyl-5'-AMP + diphosphate
Cross-references: MetaCyc RXN-11115; KEGG R12765
Comment: RHEA:61672 part of RHEA:61680
